MNXR200117: 5-dehydro-6-demethoxyfumagillol synthase

Reaction: 5-dehydro-6-demethoxyfumagillol + 2 an oxidized flavin + 3 H2O = (+)-exo-beta-bergamotene + 2 a reduced flavin + 3 O2
Not balanced or not checked.
EC numbers: 1.14.14.184 (5-dehydro-6-demethoxyfumagillol synthase)

The same reaction in each source database:
- MetaCyc RXN-23549: (+)-exo-beta-bergamotene + 3 dioxygen + 2 a reduced [NADPH-hemoprotein reductase] => 5-dehydro-6-demethoxyfumagillol + 3 H2O + 2 an oxidized [NADPH-hemoprotein reductase]
